celastrol
Mus musculus, Comparative Toxicogenomics Database, MeSH C050414

Celastrol results in increased expression of mRNA:
- Cycs, Ogdh, Pdhb, Pdp1, Pgam1, Pkm, Sdhb (PMID 35679966)
- Bcl2, Nfe2l2 (PMID 29643811)

Celastrol affects the expression of mRNA:
- Cebpa, Fabp4, Plin1, Pparg (PMID 27085773)

Celastrol affects the expression of protein:
- Cebpa, Pparg (PMID 27085773)

Celastrol results in increased expression of protein:
- Hmox1 (PMID 23942037)
- Pdp1 (PMID 35679966)

Celastrol affects the activity of protein:
- Gpd1 (PMID 27085773)

Celastrol results in increased activity of protein:
- Nfe2l2 (PMID 29643811)

Celastrol results in decreased phosphorylation of protein:
- Pdha1 (PMID 35679966)

Celastrol results in decreased expression of mRNA:
- Pdk4 (PMID 35679966)

Celastrol results in decreased expression of protein:
- Pdk4 (PMID 35679966)

Interactions in context:
- celastrol inhibits the reaction [Bleomycin results in increased expression of ACTA2 protein] (PMID 31901889)
- celastrol inhibits the reaction [Folic Acid results in increased expression of ACTA2 protein] (PMID 29789558)
- SR 144528 inhibits the reaction [celastrol inhibits the reaction [Folic Acid results in increased expression of ACTA2 protein]] (PMID 29789558)
- [celastrol co-treated with coomassie Brilliant Blue] inhibits the reaction [Acetaminophen results in increased expression of ADGRE1 protein] (PMID 28435131)
- celastrol inhibits the reaction [Acetaminophen results in increased expression of ADGRE1 protein] (PMID 28435131)
- celastrol affects the reaction [APC protein mutant form affects the expression of CCND1 mRNA] (PMID 31715269)
- celastrol affects the reaction [APC protein mutant form affects the expression of CCND1 protein] (PMID 31715269)
- celastrol affects the reaction [APC protein mutant form affects the expression of CTNNB1 protein] (PMID 31715269)
- celastrol affects the reaction [APC protein mutant form affects the expression of MYC mRNA] (PMID 31715269)
- celastrol affects the reaction [APC protein mutant form affects the expression of MYC protein] (PMID 31715269)
- celastrol affects the reaction [APC protein mutant form affects the phosphorylation of GSK3B protein] (PMID 31715269)
- celastrol inhibits the reaction [Dietary Fats results in decreased expression of ATP5MC1 mRNA] (PMID 35679966)
- celastrol inhibits the reaction [[Dextran Sulfate co-treated with Azoxymethane] results in increased expression of AXIN2 mRNA] (PMID 31715269)
- celastrol inhibits the reaction [[Dextran Sulfate co-treated with Azoxymethane] results in increased expression of AXIN2 protein] (PMID 31715269)
- [celastrol co-treated with coomassie Brilliant Blue] inhibits the reaction [Acetaminophen results in increased expression of BAX protein] (PMID 28435131)
- celastrol inhibits the reaction [Acetaminophen results in increased expression of BAX protein] (PMID 28435131)
- celastrol inhibits the reaction [Plant Preparations results in increased expression of BAX mRNA] (PMID 29643811)
- celastrol inhibits the reaction [Plant Preparations results in increased expression of BAX protein] (PMID 29643811)
- celastrol inhibits the reaction [Plant Preparations results in decreased expression of BCL2 protein] (PMID 29643811)
- celastrol inhibits the reaction [Dietary Fats results in increased expression of BDNF protein] (PMID 35679966)
- celastrol inhibits the reaction [Plant Preparations results in increased expression of CASP3 mRNA] (PMID 29643811)
- celastrol inhibits the reaction [Plant Preparations results in increased expression of CASP3 protein] (PMID 29643811)
- celastrol inhibits the reaction [[Dextran Sulfate co-treated with Azoxymethane] results in increased expression of CCND1 mRNA] (PMID 31715269)
- celastrol inhibits the reaction [[Dextran Sulfate co-treated with Azoxymethane] results in increased expression of CCND1 protein] (PMID 31715269)
- 6,7-dimethyl-2-(2E)-3-(1-methyl-2-phenyl-1H-pyrrolo(2,3-b)pyridin-3-yl-prop-2-enoyl)-1,2,3,4-tetrahydroisoquinoline hydrochloride inhibits the reaction [celastrol inhibits the reaction [Folic Acid results in decreased expression of CNR2 protein]] (PMID 29789558)
- celastrol inhibits the reaction [Folic Acid results in decreased expression of CNR2 protein] (PMID 29789558)
- celastrol inhibits the reaction [Dietary Fats results in increased expression of CS mRNA] (PMID 35679966)
- celastrol inhibits the reaction [[Dextran Sulfate co-treated with Azoxymethane] results in increased expression of CTNNB1 protein] (PMID 31715269)
- celastrol inhibits the reaction [Lipopolysaccharides results in increased expression of CXCL10 mRNA] (PMID 31901889)
- celastrol inhibits the reaction [Dietary Fats results in decreased expression of CYCS mRNA] (PMID 35679966)
- celastrol inhibits the reaction [[Dextran Sulfate co-treated with Azoxymethane] results in increased expression of DKK2 mRNA] (PMID 31715269)
- celastrol inhibits the reaction [Folic Acid results in increased expression of FN1 protein] (PMID 29789558)
- SR 144528 inhibits the reaction [celastrol inhibits the reaction [Folic Acid results in increased expression of FN1 protein]] (PMID 29789558)
- celastrol inhibits the reaction [Dietary Fats results in decreased expression of GAPDH mRNA] (PMID 35679966)
- celastrol inhibits the reaction [Acetaminophen results in increased activity of GPT protein] (PMID 28435131)
- celastrol inhibits the reaction [Dietary Fats results in increased expression of GPT protein] (PMID 35679966)
- [coomassie Brilliant Blue co-treated with celastrol] inhibits the reaction [Acetaminophen results in increased activity of GPT protein] (PMID 28435131)
- celastrol inhibits the reaction [Dietary Fats results in decreased expression of HK2 mRNA] (PMID 35679966)
- celastrol inhibits the reaction [Plant Preparations results in decreased expression of HMOX1 mRNA] (PMID 29643811)
- celastrol inhibits the reaction [Plant Preparations results in decreased expression of HMOX1 protein] (PMID 29643811)
- celastrol inhibits the reaction [Dietary Fats results in decreased expression of IDH1 mRNA] (PMID 35679966)
- celastrol inhibits the reaction [Dextran Sulfate results in increased expression of IFNG protein] (PMID 24384223)
- [celastrol co-treated with coomassie Brilliant Blue] inhibits the reaction [Acetaminophen results in increased expression of IL10 protein] (PMID 28435131)
- celastrol inhibits the reaction [Dextran Sulfate results in decreased expression of IL10 protein] (PMID 24384223)
- [celastrol co-treated with coomassie Brilliant Blue] inhibits the reaction [Acetaminophen results in increased expression of IL17A protein] (PMID 28435131)
- celastrol inhibits the reaction [Dextran Sulfate results in increased expression of IL17A protein] (PMID 24384223)
- celastrol inhibits the reaction [Dextran Sulfate results in increased expression of IL1B protein] (PMID 24384223, 31715269)
- celastrol inhibits the reaction [Lipopolysaccharides results in increased expression of IL1B mRNA] (PMID 31901889)
- celastrol inhibits the reaction [Plant Preparations results in increased expression of IL1B protein] (PMID 29643811)
- [celastrol co-treated with coomassie Brilliant Blue] inhibits the reaction [Acetaminophen results in increased expression of IL23A protein] (PMID 28435131)
- celastrol inhibits the reaction [Dextran Sulfate results in increased expression of IL23A protein] (PMID 24384223)
- celastrol inhibits the reaction [Dextran Sulfate results in increased expression of IL6 protein] (PMID 31715269)
- celastrol inhibits the reaction [Dietary Fats results in increased expression of IL6 protein] (PMID 35679966)
- celastrol inhibits the reaction [Plant Preparations results in increased expression of IL6 protein] (PMID 29643811)
- celastrol affects the reaction [[Dietary Fats affects the susceptibility to INS1 protein] which affects the oxidation of Glucose] (PMID 35679966)
- celastrol affects the reaction [[Dietary Fats affects the susceptibility to INS1 protein] which affects the uptake of Glucose] (PMID 35679966)
- celastrol inhibits the reaction [Dietary Fats results in increased expression of INS1 protein] (PMID 35679966)
- celastrol inhibits the reaction [[Dextran Sulfate co-treated with Azoxymethane] results in increased expression of LEF1 mRNA] (PMID 31715269)
- celastrol inhibits the reaction [[Dextran Sulfate co-treated with Azoxymethane] results in increased expression of LEF1 protein] (PMID 31715269)
- celastrol inhibits the reaction [[Dextran Sulfate co-treated with Azoxymethane] results in increased expression of LRP5 mRNA] (PMID 31715269)
- celastrol inhibits the reaction [[Dextran Sulfate co-treated with Azoxymethane] results in increased expression of MMP7 mRNA] (PMID 31715269)
- [celastrol co-treated with coomassie Brilliant Blue] inhibits the reaction [Acetaminophen results in increased activity of MPO protein] (PMID 28435131)
- celastrol inhibits the reaction [Acetaminophen results in increased activity of MPO protein] (PMID 28435131)
- celastrol inhibits the reaction [Dextran Sulfate results in increased activity of MPO protein] (PMID 24384223)
- celastrol inhibits the reaction [[Dextran Sulfate co-treated with Azoxymethane] results in increased expression of MYC mRNA] (PMID 31715269)
- celastrol inhibits the reaction [[Dextran Sulfate co-treated with Azoxymethane] results in increased expression of MYC protein] (PMID 31715269)
- celastrol inhibits the reaction [[Dextran Sulfate co-treated with Azoxymethane] results in increased expression of NKD1 mRNA] (PMID 31715269)
- celastrol inhibits the reaction [Lipopolysaccharides results in increased expression of NOS2 mRNA] (PMID 31901889)
- celastrol inhibits the reaction [[Dextran Sulfate co-treated with Azoxymethane] results in increased expression of NOTUM mRNA] (PMID 31715269)
- celastrol inhibits the reaction [Dietary Fats results in decreased expression of OGDH mRNA] (PMID 35679966)
- celastrol promotes the reaction [[coomassie Brilliant Blue co-treated with Acetaminophen] results in increased expression of PCNA protein] (PMID 28435131)
- celastrol inhibits the reaction [Dietary Fats results in increased phosphorylation of PDHA1 protein] (PMID 35679966)
- celastrol inhibits the reaction [Dietary Fats results in decreased expression of PDHB mRNA] (PMID 35679966)
- celastrol inhibits the reaction [Dietary Fats results in increased expression of PDK4 mRNA] (PMID 35679966)
- celastrol inhibits the reaction [Dietary Fats results in increased expression of PDK4 protein] (PMID 35679966)
- celastrol inhibits the reaction [Dietary Fats results in decreased expression of PDP1 mRNA] (PMID 35679966)
- celastrol inhibits the reaction [Dietary Fats results in decreased expression of PDP1 protein] (PMID 35679966)
- celastrol inhibits the reaction [Dietary Fats results in decreased expression of PFKM mRNA] (PMID 35679966)
- celastrol inhibits the reaction [Dietary Fats results in decreased expression of PGAM1 mRNA] (PMID 35679966)
- celastrol inhibits the reaction [Dietary Fats results in decreased expression of PGK1 mRNA] (PMID 35679966)
- [celastrol co-treated with Dietary Fats] results in increased expression of PKM mRNA (PMID 35679966)
- celastrol inhibits the reaction [[Dextran Sulfate co-treated with Azoxymethane] results in increased expression of RAC3 mRNA] (PMID 31715269)
- celastrol inhibits the reaction [Plant Preparations results in increased expression of RELA protein] (PMID 29643811)
- celastrol inhibits the reaction [Dietary Fats results in decreased expression of SDHB mRNA] (PMID 35679966)
- celastrol inhibits the reaction [Dietary Fats results in decreased expression of SDHB protein] (PMID 35679966)
- celastrol inhibits the reaction [[Dextran Sulfate co-treated with Azoxymethane] results in increased expression of TCF7 mRNA] (PMID 31715269)
- celastrol inhibits the reaction [Dextran Sulfate results in increased expression of TNF protein] (PMID 31715269)
- celastrol inhibits the reaction [Lipopolysaccharides results in increased expression of TNF mRNA] (PMID 31901889)
- celastrol inhibits the reaction [Plant Preparations results in increased expression of TNF protein] (PMID 29643811)
- celastrol promotes the reaction [Dextran Sulfate results in increased expression of TNF protein] (PMID 24384223)
- celastrol inhibits the reaction [[Dextran Sulfate co-treated with Azoxymethane] results in increased expression of WIF1 mRNA] (PMID 31715269)
- celastrol inhibits the reaction [[Dextran Sulfate co-treated with Azoxymethane] results in increased expression of WNT10A mRNA] (PMID 31715269)
- celastrol inhibits the reaction [[Dextran Sulfate co-treated with Azoxymethane] results in increased expression of WNT3 mRNA] (PMID 31715269)
- celastrol inhibits the reaction [[Dextran Sulfate co-treated with Azoxymethane] results in increased expression of WNT6 mRNA] (PMID 31715269)
- celastrol inhibits the reaction [[Dextran Sulfate co-treated with Azoxymethane] results in increased expression of WNT7B mRNA] (PMID 31715269)

Effects on cell and tissue processes:
- celastrol inhibits the reaction [Dietary Fats results in increased adipose tissue development], in Epididymis, Adipose Tissue, White (PMID 35679966)
- celastrol inhibits the reaction [[Dietary Fats affects ATP metabolic process] which results in decreased abundance of Adenosine Triphosphate], in Quadriceps Muscle (PMID 35679966)
- celastrol inhibits the reaction [Plant Preparations results in decreased cell redox homeostasis], in Liver (PMID 29643811)
- celastrol inhibits the reaction [[Plant Preparations results in decreased cell redox homeostasis] which results in decreased abundance of Antioxidants], in Liver (PMID 29643811)
- celastrol inhibits the reaction [Dietary Fats results in decreased cellular respiration], in Quadriceps Muscle, Mitochondria (PMID 35679966)
- celastrol results in increased cellular respiration, in Myoblasts, Cells, Cultured (PMID 35679966)
- celastrol inhibits the reaction [[Dietary Fats affects cholesterol metabolic process] which results in increased abundance of Cholesterol], in Serum (PMID 35679966)
- celastrol inhibits the reaction [[Dietary Fats affects cholesterol metabolic process] which results in increased abundance of Cholesterol, LDL], in Serum (PMID 35679966)
- celastrol inhibits the reaction [[Dietary Fats affects coenzyme A metabolic process] which results in decreased abundance of Acetyl Coenzyme A], in Quadriceps Muscle (PMID 35679966)
- celastrol inhibits the reaction [Dietary Fats results in decreased cytochrome-c oxidase activity], in Quadriceps Muscle, Mitochondria (PMID 35679966)
- celastrol results in increased cytochrome-c oxidase activity, in Quadriceps Muscle, Mitochondria (PMID 35679966)
- celastrol inhibits the reaction [[Dietary Fats affects dicarboxylic acid metabolic process] which results in decreased abundance of fumaric acid], in Quadriceps Muscle (PMID 35679966)
- celastrol inhibits the reaction [[Dietary Fats affects dicarboxylic acid metabolic process] which results in decreased abundance of Ketoglutaric Acids], in Quadriceps Muscle (PMID 35679966)
- celastrol inhibits the reaction [[Dietary Fats affects dicarboxylic acid metabolic process] which results in increased abundance of Succinic Acid], in Quadriceps Muscle (PMID 35679966)
- celastrol inhibits the reaction [INS protein results in increased establishment of protein localization to plasma membrane], in 3T3-L1 Cells (PMID 30591588)
- celastrol inhibits the reaction [[INS protein results in increased establishment of protein localization to plasma membrane] which affects the localization of SLC2A4 protein], in 3T3-L1 Cells (PMID 30591588)
- celastrol inhibits the reaction [[INS1 protein co-treated with Dexamethasone co-treated with 1-Methyl-3-isobutylxanthine] results in increased fat cell differentiation], in 3T3-L1 Cells (PMID 27085773)
- [celastrol inhibits the reaction [[INS1 protein co-treated with Dexamethasone co-treated with 1-Methyl-3-isobutylxanthine] results in increased fat cell differentiation]] which results in increased lipid catabolic process, in 3T3-L1 Cells (PMID 27085773)
- celastrol inhibits the reaction [[Dietary Fats affects fatty acid metabolic process] which results in increased abundance of Fatty Acids, Nonesterified], in Serum (PMID 35679966)
- celastrol inhibits the reaction [[Dietary Fats affects glucose metabolic process] which results in decreased oxidation of Glucose], in Quadriceps Muscle (PMID 35679966)
- celastrol inhibits the reaction [Acetaminophen results in decreased glutathione biosynthetic process], in Liver (PMID 28435131)
- celastrol inhibits the reaction [Dextran Sulfate results in decreased glutathione biosynthetic process], in Colon (PMID 24384223)
- [coomassie Brilliant Blue co-treated with celastrol] inhibits the reaction [Acetaminophen results in decreased glutathione biosynthetic process], in Liver (PMID 28435131)
- celastrol inhibits the reaction [Plant Preparations results in increased glutathione metabolic process], in Liver (PMID 29643811)
- celastrol inhibits the reaction [[Plant Preparations results in increased glutathione metabolic process] which results in decreased abundance of Glutathione], in Liver (PMID 29643811)
- celastrol inhibits the reaction [Dextran Sulfate results in decreased glutathione transferase activity], in Colon (PMID 24384223)
- celastrol affects glycerol-3-phosphate dehydrogenase (quinone) activity, in 3T3-L1 Cells (PMID 27085773)
- celastrol affects the reaction [[[Dietary Fats affects the susceptibility to INS1 protein] which affects glycogen metabolic process] which affects the abundance of Glycogen], in Quadriceps Muscle (PMID 35679966)
- celastrol inhibits the reaction [[Dietary Fats affects glycogen metabolic process] which results in decreased abundance of Glycogen], in Quadriceps Muscle (PMID 35679966)
- celastrol inhibits the reaction [[Dietary Fats affects glycogen metabolic process] which results in decreased abundance of Uridine Diphosphate Glucose], in Quadriceps Muscle (PMID 35679966)
- celastrol inhibits the reaction [[Dietary Fats affects glycolytic process] which results in decreased abundance of 3-phosphoglycerate], in Quadriceps Muscle (PMID 35679966)
- celastrol inhibits the reaction [[Dietary Fats affects glycolytic process] which results in decreased abundance of fructose-6-phosphate], in Quadriceps Muscle (PMID 35679966)
- celastrol inhibits the reaction [[Dietary Fats affects glycolytic process] which results in decreased abundance of glucose-1-phosphate], in Quadriceps Muscle (PMID 35679966)
- celastrol inhibits the reaction [[Dietary Fats affects glycolytic process] which results in decreased abundance of Glucose-6-Phosphate], in Quadriceps Muscle (PMID 35679966)
- celastrol inhibits the reaction [[Dietary Fats affects glycolytic process] which results in decreased abundance of Pyruvic Acid], in Quadriceps Muscle (PMID 35679966)
- celastrol inhibits the reaction [[Dietary Fats affects glycolytic process] which results in increased abundance of Lactic Acid], in Quadriceps Muscle (PMID 35679966)
- celastrol inhibits the reaction [Dietary Fats results in decreased glycolytic process], in Quadriceps Muscle (PMID 35679966)
- celastrol results in increased glycolytic process, in Myoblasts, Cells, Cultured (PMID 35679966)
- [celastrol co-treated with coomassie Brilliant Blue] inhibits the reaction [Acetaminophen results in increased lactate dehydrogenase activity], in Serum (PMID 28435131)
- celastrol inhibits the reaction [Acetaminophen results in increased lactate dehydrogenase activity], in Serum (PMID 28435131)
- [celastrol co-treated with coomassie Brilliant Blue] inhibits the reaction [Acetaminophen results in increased L-aspartate:2-oxoglutarate aminotransferase activity], in Serum (PMID 28435131)
- celastrol inhibits the reaction [Acetaminophen results in increased L-aspartate:2-oxoglutarate aminotransferase activity], in Serum (PMID 28435131)
- [celastrol co-treated with coomassie Brilliant Blue] inhibits the reaction [Acetaminophen results in increased lipid catabolic process], in Serum (PMID 28435131)
- celastrol inhibits the reaction [Acetaminophen results in increased lipid catabolic process], in Serum (PMID 28435131)
- celastrol inhibits the reaction [Plant Preparations results in increased lipid oxidation], in Liver (PMID 29643811)
- celastrol inhibits the reaction [[Plant Preparations results in increased lipid oxidation] which results in increased abundance of Malondialdehyde], in Liver (PMID 29643811)
- celastrol inhibits the reaction [Dietary Fats results in decreased mitochondrial DNA replication], in Quadriceps Muscle, Mitochondria (PMID 35679966)
- celastrol inhibits the reaction [Dietary Fats results in decreased NADH dehydrogenase (ubiquinone) activity], in Quadriceps Muscle, Mitochondria (PMID 35679966)
- celastrol results in increased NADH dehydrogenase (ubiquinone) activity, in Quadriceps Muscle, Mitochondria (PMID 35679966)
- [coomassie Brilliant Blue co-treated with celastrol] inhibits the reaction [Acetaminophen results in increased necrotic cell death], in Liver (PMID 28435131)
- celastrol inhibits the reaction [Plant Preparations results in increased negative regulation of superoxide dismutase activity], in Liver (PMID 29643811)
- [celastrol co-treated with coomassie Brilliant Blue] inhibits the reaction [Acetaminophen results in increased nitric oxide biosynthetic process], in Liver (PMID 28435131)
- celastrol inhibits the reaction [Acetaminophen results in increased nitric oxide biosynthetic process], in Liver (PMID 28435131)
- celastrol inhibits the reaction [Plant Preparations results in increased positive regulation of apoptotic process], in Liver (PMID 29643811)
- celastrol inhibits the reaction [Plant Preparations results in increased positive regulation of neutrophil extravasation], in Liver, Neutrophils (PMID 29643811)
- celastrol inhibits the reaction [Plant Preparations results in increased positive regulation of T cell extravasation], in Liver, CD4-Positive T-Lymphocytes (PMID 29643811)
- celastrol inhibits the reaction [Dietary Fats results in decreased pyruvate dehydrogenase (acetyl-transferring) activity], in Quadriceps Muscle, Mitochondria (PMID 35679966)
- celastrol inhibits the reaction [Dietary Fats results in decreased succinate dehydrogenase activity], in Quadriceps Muscle (PMID 35679966)
- celastrol results in increased succinate dehydrogenase activity, in Quadriceps Muscle (PMID 35679966)
- celastrol inhibits the reaction [Dietary Fats results in decreased succinate dehydrogenase (ubiquinone) activity], in Quadriceps Muscle, Mitochondria (PMID 35679966)
- celastrol results in increased succinate dehydrogenase (ubiquinone) activity, in Quadriceps Muscle, Mitochondria (PMID 35679966)
- celastrol inhibits the reaction [Acetaminophen results in decreased superoxide dismutase activity], in Liver (PMID 28435131)
- celastrol inhibits the reaction [Dextran Sulfate results in decreased superoxide dismutase activity], in Colon (PMID 24384223)
- [coomassie Brilliant Blue co-treated with celastrol] inhibits the reaction [Acetaminophen results in decreased superoxide dismutase activity], in Liver (PMID 28435131)
- celastrol inhibits the reaction [[Dietary Fats affects tricarboxylic acid metabolic process] which results in decreased abundance of Citric Acid], in Quadriceps Muscle (PMID 35679966)
- celastrol affects triglyceride biosynthetic process, in 3T3-L1 Cells (PMID 27085773)
